Tricarboxylic acid cycle in Salmonella choleraesuis (strain SC-B67)

Class: Carbohydrate metabolism

Sub-pathway: succinate from succinyl-CoA (ligase route)
Step 1 of 1: Succinate--CoA ligase [ADP-forming] subunit beta, gene sucC (SCH_0742), UniProt Q57RL3, EC 6.2.1.5
  succinyl-CoA + ADP + phosphate => succinate + ATP + CoA [RHEA:17661]
  succinyl-CoA + GDP + phosphate => GTP + succinate + CoA [RHEA:22120]
  Cofactors: Mg(2+)
  Evidence for the pathway: by sequence model
